Ligand: CLSTN3
Organism: Homo sapiens
Protein name: Calsyntenin-3

Receptors in cell-cell communication lists:
NRXN1 (Neurexin-1): listed by CellPhoneDB v5, ConnectomeDB2025; Signaling by Calsyntenin; ligand-receptor; inferred from the human pair; PMID 29100073, 32434929
NRXN2 (Neurexin-2): listed by CellPhoneDB v5, ConnectomeDB2025; Signaling by Calsyntenin; ligand-receptor; inferred from the human pair; PMID 29100073, 32434929
NRXN3 (Neurexin-3): listed by CellPhoneDB v5, ConnectomeDB2025; Signaling by Calsyntenin; ligand-receptor; inferred from the human pair; PMID 29100073, 32434929